Pathway figure: Working model for urethral dysfunction in PD
Paper: Animal Model for Lower Urinary Tract Dysfunction in Parkinson’s Disease. Takeya Kitta, et al. Int J Mol Sci. 2020 Sep;21(18):6520. PMC7554934, F4

Caption: Working model for urethral dysfunction in PD. Schematic of our working model for urethral dysfunction. The active urethral closure mechanisms are regulated by the spinobulbospinal pathway. Intact: Descending signals of serotonergic and noradrenergic pathways from neurons in the raphe nucleus (RN) and locus coeruleus (LC), respectively. This neural circuit is under the control of the supraspinal regions and maintains urethral closure mechanisms. The descending signals travel downward to Onuf’s nucleus to innervate the external urethral sphincter and the pelvic floor muscle. Therefore, this neural system maintains active urethral closure mechanisms in the presence of increased inter-abdominal pressure. Under intact conditions, tonic inhibition (–) from supra-mesaticephalic sites suppresses bladder overactivity (+) and enhances urethral pressure (–). Parkinson‘s disease: PD dopaminergic neurons in the substantia nigra pars compacta (SN) are lost, and excitation (+) from the striatum is, therefore, decreased, leading to loss of the inhibitory functions of supra-mesaticephalic sites, including those of the cortex and supplementary motor areas (SMA). The loss of control results in facilitation of bladder overactivity (+) and inhibition of active urethral responses against increased intraabdominal pressure (–). 5-HT, 5-hydroxytryptamine; NE, norepinephrine; PAG, periaqueductal grey; PMC, pontine micturition center.
